Propionyl-CoA catabolism
Signed pathway graph from Reactome. Organism: Homo sapiens.
Genes (1): MCEE

ATP activates or gives rise to (+) ADP; phosphate; (S)-Methylmalonyl-CoA
CO2 activates or gives rise to (+) ADP; phosphate; (S)-Methylmalonyl-CoA
Propionyl-CoA activates or gives rise to (+) ADP; phosphate; (S)-Methylmalonyl-CoA
MCEE activates or gives rise to (+) (R)-Methylmalonyl-CoA
methylmalonyl-CoA mutase, homodimer activates or gives rise to (+) Succinyl-CoA
propionyl-CoA carboxylase dodecamer activates or gives rise to (+) (S)-Methylmalonyl-CoA
(S)-Methylmalonyl-CoA activates or gives rise to (+) (R)-Methylmalonyl-CoA
(R)-Methylmalonyl-CoA activates or gives rise to (+) Succinyl-CoA